Riboflavin
Salmo salar, Comparative Toxicogenomics Database, MeSH D012256

Effects on cell and tissue processes:
- [Dichlorodiphenyl Dichloroethylene affects riboflavin metabolic process] which results in increased abundance of Riboflavin, in Hepatocytes, Cells, Cultured (PMID 29148584)
